Methyl sulfide (cpd00450) in ModelSEED biochemistry

formula C2H6S, charge 0, mass 62.0; SMILES CSC; InChIKey QMMFVYPAHWMCMS-UHFFFAOYSA-N

Synonyms: (METHYLSULFANYL)METHANE; (methylsulfanyl)methane; 2-thiapropane; DMS; Dimethyl sulfide; Methyl thioether; [SMe2]; dimethyl sulfide

KEGG C00580; MetaCyc CPD-7670; ChEBI 17437; BiGG dms

Formed in:
- Tetrahydrofolate + Trimethylsulfonium <=> H+ + 5-Methyltetrahydrofolate + Methyl sulfide (rxn01875, EC 2.1.1.19)
- DMSP => H+ + Acrylate + Methyl sulfide (rxn01876, EC 4.4.1.3)
- DMSO + Menaquinol 8 => H2O + Methyl sulfide + Menaquinone 8 (rxn08354)
- DMSO [inside] + Menaquinol 8 [outside] => H2O [inside] + Methyl sulfide [inside] + Menaquinone 8 [outside] (rxn08355)
- DMSO + 2-Demethylmenaquinol 8 => H2O + Methyl sulfide + 2-Demethylmenaquinone 8 (rxn08356)
- DMSO [inside] + 2-Demethylmenaquinol 8 [outside] => H2O [inside] + Methyl sulfide [inside] + 2-Demethylmenaquinone 8 [outside] (rxn08357)
- Methyl sulfide [inside] <=> Methyl sulfide [outside] (rxn08359)
- DMSO [inside] + mql7 [outside] <=> H2O [inside] + Methyl sulfide [inside] + Menaquinone 7 [outside] (rxn13692)
- DMSO [inside] + methymenaquinol 7 [outside] <=> H2O [inside] + Methyl sulfide [inside] + methylmenaquinone 7 [outside] (rxn13693)
- DMSO + Menaquinols <=> H2O + Methyl sulfide + Menaquinones (rxn19546, EC 1.8.5.3)
- H2O + DMSP => H+ + Methyl sulfide + Hydracrylic acid (rxn21235, EC 4.4.1.-)
- NADH + H+ + DMSO => H2O + NAD + Methyl sulfide (rxn25797, EC 1.6.98.-)
- 2 H2O + DMSP-CoA => CoA + 2 H+ + Methyl sulfide + Hydracrylic acid (rxn25823)
- 2 H+ + DMSO + 2 e- <=> H2O + Methyl sulfide (rxn26267)
- S-Adenosyl-L-methionine + MTTL <=> S-Adenosyl-homocysteine + H+ + Methyl sulfide (rxn44002, EC 2.1.1.334)
- Trimethylsulfonium + THF-GLU-N <=> H+ + Methyl sulfide (rxn45507, EC 2.1.1.19)
- H2O + S-Methyl-L-methionine => H+ + L-Homoserine + Methyl sulfide (rxn48461)
- DMSO [outside] + a menaquinol [inside] <=> H2O [outside] + Methyl sulfide [outside] + a menaquinone [inside] (rxn49875)
- H2O + Acetyl-CoA + DMSP <=> Acetate + H+ + Methyl sulfide + 3-Hydroxypropanoyl-CoA (rxn58429)
- H+ + DMSO + NADH-P-OR-NOP <=> H2O + Methyl sulfide + NAD-P-OR-NOP (rxn59133)
- 2 H+ [outside] + DMSO [outside] + 2 e- [inside] <=> H2O [outside] + Methyl sulfide [outside] (rxn59169)
Consumed in:
- S-Adenosyl-L-methionine + Methyl sulfide <=> S-Adenosyl-homocysteine + Trimethylsulfonium (rxn01874, EC 2.1.1.96)
- Methyl sulfide + CoM <=> MTTL + Methyl CoM (rxn10574)
- H2O + Methyl sulfide + 2 Ferricytochrome c2 <=> 2 H+ + DMSO + 2 Ferrocytochrome c2 (rxn16342, EC 1.8.2.4)
- H2O + Methyl sulfide + mql7 <=> DMSO + Menaquinol (rxn16343, EC 1.8.5.3)
- NADH + O2 + H+ + Methyl sulfide => H2O + NAD + Formaldehyde + MTTL (rxn16628, EC 1.14.13.131)
- H+ + Methyl sulfide + MtsB-Proteins <=> MTTL + Methylated-MtsB-Proteins (rxn24637, EC 2.1.1.251)
- H2O + Methyl sulfide + 2 Oxidized-cytochromes-c2 <=> 2 H+ + DMSO + 2 Reduced-cytochromes-c2 (rxn25825, EC 1.8.2.4)
- NADPH + O2 + H+ + Methyl sulfide => H2O + NADP + DMSO (rxn25826, EC 1.14.13.-, 1.14.13.M46)
- H+ + Methyl sulfide + MtsB-Proteins <=> MTTL (rxn43179)
- H2O + Methyl sulfide + a menaquinone <=> DMSO + a menaquinol (rxn49828)
- H2O + Methyl sulfide + 2 Fe(III)-[cytochrome c2] <=> 2 H+ + DMSO + 2 Fe(II)-[cytochrome c2] (rxn49936)
- NADH + O2 + H+ + Methyl sulfide => H2O + NAD + DMSO (rxn54379)
- H2O [outside] + Methyl sulfide [outside] + Menaquinones [inside] <=> DMSO [outside] + Menaquinols [inside] (rxn58471)
- H2O [outside] + Methyl sulfide [outside] + 2 Oxidized-cytochromes-c2 [inside] <=> 2 H+ [outside] + DMSO [outside] + 2 Reduced-cytochromes-c2 [inside] (rxn58703)
- H+ + Methyl sulfide + Demethylated-methyl-acceptors <=> MTTL + Methylated-methyl-acceptors (rxn59675)